Organism: Homo sapiens
Source: HumanCyc 17.1

Reaction steps:
1. 2 (2E,6E)-farnesyl diphosphate => diphosphate + presqualene diphosphate (EC 2.5.1.103)
   enzyme: farnesyl-diphosphate:farnesyl-diphosphate farnesyltransferase, encoded by FDFT1; inhibited by zaragozic acid C (competitive); located in endoplasmic reticulum; evidence: experimental, PMID 10896663, 7864626. Note: This is the first step in a two-step reaction. In this reaction, two molecules of farnesyl diphosphate condense to form the stable intermediate presqualene diphosphate (a cyclopropylcarbinyl diphosphate intermediate) [PMID 10896663, 7864626]. The crystal structure of the recombinant human enzyme expressed in E. coli has been determined [PMID 10896663]. Recombinant human enzyme was also expressed in Sf-9 cellls using a baculovirus vector. The molecular weight of the purified enzyme was 47 kD by SDS-PAGE. Mass spectral analysis of the purified protein showed a mass of 48,182 +/- 4 Da (48,142 Da calculated, isotope corrected). The molar absorption coefficient at 278 nm was 8.7 x 10^4 M^-1 cm^-1 [PMID 7864626]. Comment from LocusLink [PMID 11125071]: Squalene synthase (farnesyl diphosphate:farnesyl diphosphate farnesyltransferase); acts at a control point in sterol and isoprene synthesis
2. NAD(P)H + H+ + presqualene diphosphate => diphosphate + NAD(P)+ + squalene (EC 2.5.1.21)
   enzyme: presqualene diphosphate:farnesyl-diphosphate farnesyltransferase, encoded by FDFT1; located in endoplasmic reticulum; evidence: experimental, PMID 10896663, 7864626. Note: This is the second step in a two-step reaction. In this reaction, presqualene diphosphate is rearranged and reduced with NADPH to form squalene [PMID 10896663, 7864626]. The crystal structure of the recombinant human enzyme expressed in E. coli has been determined [PMID 10896663]. Recombinant human enzyme was also expressed in Sf-9 cellls using a baculovirus vector. The molecular weight of the purified enzyme was 47 kD by SDS-PAGE. Mass spectral analysis of the purified protein showed a mass of 48,182 +/- 4 Da (48,142 Da calculated, isotope corrected). The molar absorption coefficient at 278 nm was 8.7 x 10^4 M^-1 cm^-1 [PMID 7864626]. Comment from LocusLink [PMID 11125071]: Squalene synthase (farnesyl diphosphate:farnesyl diphosphate farnesyltransferase); acts at a control point in sterol and isoprene synthesis
3. H+ + squalene + NADPH + oxygen => H2O + NADP+ + (3S)-2,3-epoxy-2,3-dihydrosqualene (EC 1.14.13.132)
   enzyme: squalene monooxygenase, encoded by SQLE; located in endoplasmic reticulum; evidence: experimental, PMID 10666321. Note: A human liver cDNA was isolated that contained an open reading frame of 574 amino acids, corresponding to a protein with a molecular mass of 63,927 Da. It was 84% identical to rat and mouse enzymes. It was identified as a flavoprotein monooxygenase [PMID 10666321]. Comment from LocusLink [PMID 11125071]: Squalene epoxidase; enzyme of the sterol biosynthetic pathway. Summary: Squalene epoxidase catalyzes the first oxygenation step in sterol biosynthesis and is thought to be one of the rate-limiting enzymes in this pathway.
   enzyme: squalene monooxygenase, encoded by SQLE; cofactors: FAD; inhibited by selenite (noncompetitive), tellurite (noncompetitive); located in endoplasmic reticulum; evidence: experimental, PMID 10666321. Note: A truncated form of this enzyme lacking the first 110 amino acids was expressed in E. coli, purified and characterized. The Kcat for squalene was 1.1 pmol/min/pmol. The Km for FAD was 0.3 μM. IC50s for tellurite and selenite were 17 μM and 37 μM, respectively. The enzyme was dependent upon coupling with NADPH-cytochrome P450 reductase for reducing equivalents [PMID 10666321]. A human liver cDNA was isolated that contained an open reading frame of 574 amino acids, corresponding to a protein with a molecular mass of 63,927 Da. It was 84% identical to rat and mouse enzymes. It was identified as a flavoprotein monooxygenase [PMID 10666321]. Comment from LocusLink [PMID 11125071]: Squalene epoxidase; enzyme of the sterol biosynthetic pathway. Summary: Squalene epoxidase catalyzes the first oxygenation step in sterol biosynthesis and is thought to be one of the rate-limiting enzymes in this pathway.

Genes (2): FDFT1, SQLE

Pathway name: epoxysqualene biosynthesis

Identifier: PWY-5670
Pathway class: Fatty Acid and Lipid Biosynthesis; Triterpenoid Biosynthesis
Evidence: computational, experimental
References: PMID 4332649, 15200015

Summary:
squalene is a naturally occurring polyprenyl compound primarily known for its key role as an intermediate in sterol biosynthesis. The name originates from the scientific name for the shark (Squalus spp.), since shark liver oil is considered the richest source of squalene. However, squalene is abundant in many plant oils, including olive oil, palm oil, wheat-germ oil, amaranth oil, and rice bran oil. Squalene is structurally similar to β-carotene, and is produced in two steps from two molecules of (2E,6E)-farnesyl diphosphate which are joined and reduced by the enzyme squalene synthase. After its biosynthesis, squalene can be transported to other areas of the body for incorporation into tissues (in humans, about 60 percent of dietary squalene is absorbed and transported in serum to be distributed ubiquitously in different tissues, with the greatest concentration in the skin [PMID 9988781]) or it can be further metabolized by the enzyme squalene monooxygenase, generating (3S)-2,3-epoxy-2,3-dihydrosqualene. (3S)-2,3-epoxy-2,3-dihydrosqualene is substrate for lanosterol synthase, an enzyme that generates lanosterol, a main gateway for the synthesis of all other sterols, including cholesterol (see cholesterol biosynthesis I).
